17q12 copy number variation syndrome (part 1 of 2)
Homo sapiens pathway, WikiPathways WP5287
Classified as: chromosome 17q12 duplication syndrome; disease pathway; chromosome 17q12 deletion syndrome

Overview of the 17q12 copy number variation syndrome, showing the involved genes, their pathways, and downstream events.

Steps of the pathway:
- ASIC2 -> Acid-sensing ion channel 2 (ASIC2) (transcription/translation)
- Acid-sensing ion channel 2 (ASIC2) -- [Ion channel transport]
- CCL2 -> C-C motif chemokine 2 (CCL2) (transcription/translation)
- C-C motif chemokine 2 (CCL2) -- [Chemokine signaling pathway]
- CCL7 -> C-C motif chemokine 7 (CCL7) (transcription/translation)
- C-C motif chemokine 7 (CCL7) -- [Chemokine signaling pathway]
- CCL11 -> Eotaxin (CCL11) (transcription/translation)
- CCL8 -> C-C motif chemokine 8 (CCL8) (transcription/translation)
- C-C motif chemokine 8 (CCL8) -- [Chemokine signaling pathway]
- CCL13 -> C-C motif chemokine 13 (CCL13) (transcription/translation)
- C-C motif chemokine 13 (CCL13) -- [Chemokine signaling pathway]
- CCL1 -> C-C motif chemokine 1 (CCL1) (transcription/translation)
- C-C motif chemokine 1 (CCL1) -- [Chemokine signaling pathway]
- TMEM132E-DT -> TMEM132E-DT (transcription/translation)
- TMEM132E -> Transmembrane protein 132E (TMEM132E) (transcription/translation)
- Transmembrane protein 132E (TMEM132E) -- [Protein folding]
- CCT6B -> T-complex protein 1 subunit zeta-2 (CCT6B) (transcription/translation)
- T-complex protein 1 subunit zeta-2 (CCT6B) -- [Protein folding]
- ZNF830 -> Zinc finger protein 830 (ZNF830) (transcription/translation)
- Zinc finger protein 830 (ZNF830) -- [Protein folding]
- LIG3 -> DNA ligase 3 (LIG3) (transcription/translation)
- DNA ligase 3 (LIG3) -- [DNA replication]
- RFFL -> E3 ubiquitin-protein ligase rififylin (RFFL) (transcription/translation)
- E3 ubiquitin-protein ligase rififylin (RFFL) -- [E3 ubiquitin ligases ubiquitinate target proteins]
- RAD51D -> DNA repair protein RAD51 homolog 4 (RAD51D) (transcription/translation)
- DNA repair protein RAD51 homolog 4 (RAD51D) -- [DNA repair pathways]
- FNDC8 -> Fibronectin type III domain-containing protein 8 (FNDC8) (transcription/translation)
- Fibronectin type III domain-containing protein 8 (FNDC8) -- [Familial hyperlipidemia type 3]
- NLE1 -> Notchless protein homolog 1 (NLE1) (transcription/translation)
- Notchless protein homolog 1 (NLE1) -- [Protein folding]
- Notchless protein homolog 1 (NLE1) -- [Familial hyperlipidemia type 1]
- UNC45B -> Protein unc-45 homolog B (UNC45B) (transcription/translation)
- Protein unc-45 homolog B (UNC45B) -- [Protein folding]
- Protein unc-45 homolog B (UNC45B) -- [Hepatitis B infection]
- SLC35G3 -> Solute carrier family 35 member G3 (SLC35G3) (transcription/translation)
- Solute carrier family 35 member G3 (SLC35G3) -- [Costimulation by the CD28 family]
- SLFN5 -> Schlafen family member 5 (SLFN5) (transcription/translation)
- Schlafen family member 5 (SLFN5) -- [Costimulation by the CD28 family]
- Protein needs [Pathway]
- SLFN11 -> Schlafen family member 11 (SLFN11) (transcription/translation)
- Schlafen family member 11 (SLFN11) -- [Costimulation by the CD28 family]
- SLFN12 -> Ribonuclease SLFN12 (transcription/translation)
- Ribonuclease SLFN12 -- [Host Interactions of HIV factors]
- SLFN13 -> Schlafen family member 13 (SLFN13) (transcription/translation)
- Schlafen family member 13 (SLFN13) -- [Costimulation by the CD28 family]
- SLFN14 -> Protein SLFN14 (transcription/translation)
- Protein SLFN14 -- [Protein folding]
- PEX12 -> Peroxisome assembly protein 12 (PEX12) (transcription/translation)
- Peroxisome assembly protein 12 (PEX12) -- [Protein folding]
- AP2B1 -> AP-2 complex subunit beta (AP2B1) (transcription/translation)
- AP-2 complex subunit beta (AP2B1) -- [Degradation of beta-catenin by the destruction complex]
- RASL10B -> Ras-like protein family member 10B (RASL10B) (transcription/translation)
- Ras-like protein family member 10B (RASL10B) -- [G protein signaling pathways]
- GAS2L2 -> GAS2-like protein 2 (GAS2L2) (transcription/translation)
- GAS2-like protein 2 (GAS2L2) -- [Protein folding]
- MMP28 -> Matrix metalloproteinase-28 (MMP28) (transcription/translation)
- C17orf50 (PGBDF) -> Uncharacterized protein C17orf50 (PGBDF) (transcription/translation)
- Uncharacterized protein C17orf50 (PGBDF) -- [Protein folding]
- TAF15 -> TATA-binding protein-associated factor 2N (TAF15) (transcription/translation)
- TATA-binding protein-associated factor 2N (TAF15) -- [Brain-derived neurotrophic factor (BDNF) signaling pathway]
- HEATR9 -> Protein HEATR9 (transcription/translation)
- Protein HEATR9 -- [Protein folding]
- CCL5 -> C-C motif chemokine 5 (CCL5) (transcription/translation)
- C-C motif chemokine 5 (CCL5) -- [Chemokine signaling pathway]
- RDM1 -> RAD52 motif-containing protein 1 (RDM1) (transcription/translation)
- RAD52 motif-containing protein 1 (RDM1) -- [Familial Hyperlipidemia type 1]
- LYZL6 -> Lysozyme-like protein 6 (LYZL6) (transcription/translation)
- Lysozyme-like protein 6 (LYZL6) -- [Protein folding]
- CCL16 -> C-C motif chemokine 16 (CCL16) (transcription/translation)
- C-C motif chemokine 16 (CCL16) -- [Chemokine signaling pathway]
- CCL14 -> C-C motif chemokine 14 (CCL14) (transcription/translation)
- C-C motif chemokine 14 (CCL14) -- [Chemokine signaling pathway]
- CCL18 -> C-C motif chemokine 18 (CCL18) (transcription/translation)
- C-C motif chemokine 18 (CCL18) -- [Chemokine signaling pathway]
- CCL3 -> C-C motif chemokine 3 (CCL3) (transcription/translation)
- C-C motif chemokine 3 (CCL3) -- [Chemokine signaling pathway]
- CCL15 -> C-C motif chemokine 15 (CCL15) (transcription/translation)
- C-C motif chemokine 15 (CCL15) -- [Chemokine signaling pathway]
- CCL4 -> C-C motif chemokine 4 (CCL4L1) (transcription/translation)
- C-C motif chemokine 4 (CCL4L1) -- [Chemokine signaling pathway]
- TBC1D3B -> TBC1 domain family member 3B (TBC1D3B) (transcription/translation)
- TBC1 domain family member 3B (TBC1D3B) -- [Costimulation by the CD28 family]
- CCL3L1 (CCL3L3) -> C-C motif chemokine 3-like 1 (CCL3L3) (transcription/translation)
- C-C motif chemokine 3-like 1 (CCL3L3) -- [Chemokine signaling pathway]
- CCL4L2 -> C-C motif chemokine 4-like (CCL4L1) (transcription/translation)
- C-C motif chemokine 4-like (CCL4L1) -- [Chemokine signaling pathway]
- TBC1D3I -> TBC1 domain family member 3I (TBC1D3I) (transcription/translation)
- TBC1 domain family member 3I (TBC1D3I) -- [Costimulation by the CD28 family]
- TBC1D3G -> TBC1 domain family member 3G (TBC1D3G) (transcription/translation)
- TBC1 domain family member 3G (TBC1D3G) -- [Costimulation by the CD28 family]
- TBC1D3H -> TBC1 domain family member 3H (TBC1D3H) (transcription/translation)
- TBC1 domain family member 3H (TBC1D3H) -- [Costimulation by the CD28 family]
- ZNHIT3 -> Zinc finger HIT domain-containing protein 3 (ZNHIT3) (transcription/translation)
- Zinc finger HIT domain-containing protein 3 (ZNHIT3) -- [Protein folding]
- MYO19 -> Unconventional myosin-XIX (MYO19) (transcription/translation)
- PIGW -> Phosphatidylinositol-glycan biosynthesis class W protein (PIGW) (transcription/translation)
- Phosphatidylinositol-glycan biosynthesis class W protein (PIGW) -- [Class I peroxisomal membrane protein import]
- GGNBP2 -> Gametogenetin-binding protein 2 (GGNBP2) (transcription/translation)
- Gametogenetin-binding protein 2 (GGNBP2) -- [Protein Folding]
- DHRS11 -> Dehydrogenase/ reductase SDR family member 11 (DHRS11) (transcription/translation)
- Dehydrogenase/ reductase SDR family member 11 (DHRS11) -- [Costimulation by the CD28 family]
- MRM1 -> rRNA methyltransferase 1, mitochondrial (MRM1) (transcription/translation)
- rRNA methyltransferase 1, mitochondrial (MRM1) -- [rRNA modification in the mitochondrion]
- LHX1 -> LIM/homeobox protein Lhx1 (transcription/translation)
- LIM/homeobox protein Lhx1 -- [Protein folding]
- LIM/homeobox protein Lhx1 -- [G protein signaling pathways]
- LIM/homeobox protein Lhx1 -- [Peroxisomal protein import]
- AATF -> Protein AATF (transcription/translation)
- Protein AATF -- [Protein folding]
- ACACA -> Acetyl-CoA carboxylase 1 (ACACA) (transcription/translation)
- Acetyl-CoA carboxylase 1 (ACACA) -- [Familial Hyperlipidemia type 1]
- C17orf78 -> Uncharacterized protein C17orf78 (transcription/translation)
- TADA2A -> Transcriptional adapter 2-alpha (TADA2A) (transcription/translation)
- Transcriptional adapter 2-alpha (TADA2A) -- [p53 transcriptional gene network]
- DUSP14 -> Dual specificity protein phosphatase 14 (DUSP14) (transcription/translation)
- Dual specificity protein phosphatase 14 (DUSP14) -- [G protein signaling pathways]
- SYNRG -> Synergin gamma (SYNRG) (transcription/translation)
- Synergin gamma (SYNRG) -- [Gamma-glutamyl cycle for the biosynthesis and degradation of glutathione, including diseases]
- DDX52 -> Probable ATP-dependent RNA helicase DDX52 (transcription/translation)
- Probable ATP-dependent RNA helicase DDX52 -- [RNA Polymerase II Transcription]
- HNF1B -> Hepatocyte nuclear factor 1-beta (HNF1B) (transcription/translation)
- Hepatocyte nuclear factor 1-beta (HNF1B) -- [Nuclear receptors]
- Hepatocyte nuclear factor 1-beta (HNF1B) -- [Hepatocyte growth factor receptor signaling]
- Hepatocyte nuclear factor 1-beta (HNF1B) -- [Brain-derived neurotrophic factor (BDNF) signaling pathway]
- TBC1D3K -> TBC1 domain family member 3K (TBC1D3K) (transcription/translation)
- TBC1 domain family member 3K (TBC1D3K) -- [Costimulation by the CD28 family]
- TBC1D3L -> TBC1 domain family member 3L (TBC1D3L) (transcription/translation)
- TBC1 domain family member 3L (TBC1D3L) -- [Costimulation by the CD28 family]
- TBC1D3C -> TBC1 domain family member 3C (TBC1D3C) (transcription/translation)
- TBC1 domain family member 3C (TBC1D3C) -- [Costimulation by the CD28 family]
- TBC1D3 -> TBC1 domain family member 3 (TBC1D3C) (transcription/translation)
- TBC1 domain family member 3 (TBC1D3C) -- [Costimulation by the CD28 family]
- MRPL45 -> 39S ribosomal protein L45, mitochondrial (MRPL45) (transcription/translation)
- 39S ribosomal protein L45, mitochondrial (MRPL45) -- [Mitochondrial protein import]
- GPR179 -> Probable G-protein coupled receptor 179 (GPR179) (transcription/translation)
- Probable G-protein coupled receptor 179 (GPR179) -- [G-protein beta gamma signaling]
- SOCS7 -> Suppressor of cytokine signaling 7 (SOCS7) (transcription/translation)
- Suppressor of cytokine signaling 7 (SOCS7) -- [Prolactin receptor signaling]
- ARHGAP23 -> Rho GTPase-activating protein 23 (ARHGAP23) (transcription/translation)
- Rho GTPase-activating protein 23 (ARHGAP23) -- [Protein folding]
- SRCIN1 -> SRC kinase signaling inhibitor 1 (SRCIN1) (transcription/translation)
- SRC kinase signaling inhibitor 1 (SRCIN1) -- [EGFR tyrosine kinase inhibitor resistance]
- EPOP -> Elongin BC and Polycomb repressive complex 2-associated protein (EPOP) (transcription/translation)
- Elongin BC and Polycomb repressive complex 2-associated protein (EPOP) -- [Interactome of polycomb repressive complex 2 (PRC2)]
- MLLT6 -> Protein AF-17 (MLLT6) (transcription/translation)
- Protein AF-17 (MLLT6) -- [Protein folding]
- TEC -> Tyrosine-protein kinase Tec (transcription/translation)
- Tyrosine-protein kinase Tec -- [RAF/MAP kinase cascade]
- CISD3 -> CDGSH iron-sulfur domain-containing protein 3, mitochondrial (CISD3) (transcription/translation)
- CDGSH iron-sulfur domain-containing protein 3, mitochondrial (CISD3) -- [Mitochondrial iron-sulfur cluster biogenesis]
- PCGF2 -> Polycomb group RING finger protein 2 (PCGF2) (transcription/translation)
- Polycomb group RING finger protein 2 (PCGF2) -- [Protein folding]
- CWC25 -> Pre-mRNA-splicing factor CWC25 homolog (transcription/translation)
- Pre-mRNA-splicing factor CWC25 homolog -- [Brain-derived neurotrophic factor (BDNF) signaling pathway]
- C17orf98 (SPMAP1) -> Uncharacterized protein C17orf98 (SPMAP1) (transcription/translation)
- Uncharacterized protein C17orf98 (SPMAP1) -- [Protein folding]
- RPL23 -> 60S ribosomal protein L23 (RPL23) (transcription/translation)
- 60S ribosomal protein L23 (RPL23) -- [Protein folding]
- PIP4K2B -> Phosphatidylinositol 5-phosphate 4-kinase type-2 beta (PIP4K2B) (transcription/translation)
- MED1 -> Mediator of RNA polymerase II transcription subunit 1 (MED1) (transcription/translation)
- Mediator of RNA polymerase II transcription subunit 1 (MED1) -- [RNA Polymerase II Transcription]
- LASP1 -> LIM and SH3 domain protein 1 (LASP1) (transcription/translation)
- LIM and SH3 domain protein 1 (LASP1) -- [Familial Hyperlipidemia type 1]
- FBXO47 -> F-box only protein 47 (FBXO47) (transcription/translation)
- F-box only protein 47 (FBXO47) -- [Protein Folding]
- PLXDC1 -> Plexin domain-containing protein 1 (PLXDC1) (transcription/translation)
- Plexin domain-containing protein 1 (PLXDC1) -- [Familial Hyperlipidemia type 1]
- ARL5C -> Putative ADP-ribosylation factor-like protein 5C (ARL5C) (transcription/translation)
- Putative ADP-ribosylation factor-like protein 5C (ARL5C) -- [Protein Folding]
- CACNB1 -> Voltage-dependent L-type calcium channel subunit beta-1 (CACNB1) (transcription/translation)
- Voltage-dependent L-type calcium channel subunit beta-1 (CACNB1) -- [Presynaptic depolarization and calcium channel opening]
- STAC2 -> SH3 and cysteine-rich domain-containing protein 2 (STAC2) (transcription/translation)
- SH3 and cysteine-rich domain-containing protein 2 (STAC2) -- [Protein Folding]
- FBXL20 -> F-box/LRR- repeat protein 20 (FBXL20) (transcription/translation)
- F-box/LRR- repeat protein 20 (FBXL20) -- [Protein Folding]
- CDK12 -> Cyclin-dependent kinase 12 (CDK12) (transcription/translation)
- Cyclin-dependent kinase 12 (CDK12) -- [RAF/MAP kinase cascade]
- NEUROD2 -> Neurogenic differentiation factor 2 (NEUROD2) (transcription/translation)
- Neurogenic differentiation factor 2 (NEUROD2) -- [NRF2 pathway]
- PPP1R1B -> Protein phosphatase 1 regulatory subunit 1B (PPP1R1B) (transcription/translation)
- Protein phosphatase 1 regulatory subunit 1B (PPP1R1B) -- [Protein Folding]
- STARD3 -> StAR-related lipid transfer protein 3 (STARD3) (transcription/translation)
- StAR-related lipid transfer protein 3 (STARD3) -- [Peroxisomal lipid metabolism]
- TCAP -> Telethonin (TCAP) (transcription/translation)
- Telethonin (TCAP) -- [Methionine metabolism leading to sulfur amino acids and related disorders]
- PNMT -> Phenylethanolamine N-methyltransferase (PNMT) (transcription/translation)
- Phenylethanolamine N-methyltransferase (PNMT) -- [Methionine metabolism leading to sulfur amino acids and related disorders]
- PGAP3 -> Post-GPI attachment to proteins factor 3 (PGAP3) (transcription/translation)
- Post-GPI attachment to proteins factor 3 (PGAP3) -- [Brain-derived neurotrophic factor (BDNF) signaling pathway]
- ERBB2 -> Receptor tyrosine-protein kinase erbB-2 (ERBB2) (transcription/translation)
- Receptor tyrosine-protein kinase erbB-2 (ERBB2) -- [RAF/MAP kinase cascade]
- MIEN1 -> Migration and invasion enhancer 1 (MIEN1) (transcription/translation)
- Migration and invasion enhancer 1 (MIEN1) -- [Familial Hyperlipidemia type 1]
- GRB7 -> Growth factor receptor-bound protein 7 (GRB7) (transcription/translation)
- Growth factor receptor-bound protein 7 (GRB7) -- [Factors and pathways affecting insulin-like growth factor (IGF1)-Akt signaling]
- IKZF3 -> Zinc finger protein Aiolos (IKZF3) (transcription/translation)
- Zinc finger protein Aiolos (IKZF3) -- [Protein Folding]

Also drawn, without a connecting line: TLK2P1; Gene

Gene products (100): PGBDF, MIEN1, CWC25, CCL5, GRB7, TBC1D3H, SOCS7, PLXDC1, TAF15, CISD3, CCL4, CCL7, CCT6B, C17orf78, GGNBP2, STARD3, MYO19, GAS2L2, LIG3, ACACA, TCAP, TBC1D3C, HNF1B, CACNB1, RFFL, PIP4K2B, ZNHIT3, CCL1, ZNF830, TEC, UNC45B, NLE1, PIGW, SLFN11, CCL18, DDX52, PCGF2, MLLT6, DHRS11, CCL13, PGAP3, IKZF3, MMP28, LASP1, ARL5C, MRPL45, GPR179, TADA2A, CCL3L3, EPOP, ERBB2, ARHGAP23, RASL10B, CCL2, SLFN12, CCL16, SLC35G3, SLFN14, HEATR9, CCL8, PPP1R1B, MED1, LHX1, CCL11, FBXL20, ASIC2, AP2B1, RAD51D, CDK12, SLFN5, SRCIN1, STAC2, TMEM132E, CCL14, NEUROD2, RPL23, RDM1, TBC1D3K, PNMT, SYNRG, PEX12, CCL4L1, DUSP14, TBC1D3L, TBC1D3B, FNDC8, TBC1D3G, AATF, MRM1, TMEM132E-DT, TBC1D3, CCL15, TBC1D3I, CCL3, LYZL6, SLFN13, FBXO47, CCL4L2, SPMAP1, TLK2P1

Linked pathways: Brain-derived neurotrophic factor (BDNF) signaling pathway; RNA Polymerase II Transcription; Hepatocyte growth factor receptor signaling; Methionine metabolism leading to sulfur amino acids and related disorders; Gamma-glutamyl cycle for the biosynthesis and degradation of glutathione, including diseases; Familial hyperlipidemia type 3; Hepatitis B infection; Peroxisomal lipid metabolism; Host Interactions of HIV factors; Prolactin receptor signaling; Class I peroxisomal membrane protein import; RAF/MAP kinase cascade; Pathway; Ion channel transport; NRF2 pathway; p53 transcriptional gene network; Degradation of beta-catenin by the destruction complex; Mitochondrial iron-sulfur cluster biogenesis; Protein folding; Interactome of polycomb repressive complex 2 (PRC2); Peroxisomal protein import; Factors and pathways affecting insulin-like growth factor (IGF1)-Akt signaling; rRNA modification in the mitochondrion; EGFR tyrosine kinase inhibitor resistance; Mitochondrial protein import; G-protein beta gamma signaling; Costimulation by the CD28 family; Presynaptic depolarization and calcium channel opening; DNA repair pathways; Nuclear receptors; DNA replication; G protein signaling pathways; Familial hyperlipidemia type 1; Chemokine signaling pathway; E3 ubiquitin ligases ubiquitinate target proteins; Familial Hyperlipidemia type 1; Protein Folding
Diagram labels: chr17: 33,500,001; Centromere; Deleted Genes on 17q12 Microdeletion Syndrome; chr17: 39,800,000
Notes on components:
- TEC: This gene does not contain any transcripts
- C-C motif chemokine 2 (CCL2): Biological process: Inflammatory response & Chemotaxis
- Acid-sensing ion channel 2 (ASIC2): Cation channel with high affinity for sodium
- [Protein folding]: Interact with molecular chaperones to attain their native conformation.
- TMEM132E-DT: Uncharacterized protein
- ASIC2: Chromosomal Location 17q11.2-q12
- TLK2P1: Also known as: HUAT, LGALS9A
- [Protein Folding]: Interact with molecular chaperones to attain their native conformation.
Literature for components:
- Uncharacterized protein C17orf50 (PGBDF): PMID 20628086
- Migration and invasion enhancer 1 (MIEN1): PMID 17121940
- Pre-mRNA-splicing factor CWC25 homolog: PMID 14702039
- Growth factor receptor-bound protein 7 (GRB7): PMID 9125150
- [RNA Polymerase II Transcription]: PMID 9774672
- TBC1D3H: PMID 16863688
- [Hepatocyte growth factor receptor signaling]: PMID 22128289
- SOCS7: PMID 9344857, 12076535
- [Methionine metabolism leading to sulfur amino acids and related disorders]: PMID 16435220
- Plexin domain-containing protein 1 (PLXDC1): PMID 10947988
- TAF15: PMID 8954779, 9795213
- CCL4: PMID 1972563
- C-C motif chemokine 7 (CCL7): PMID 8461011
- T-complex protein 1 subunit zeta-2 (CCT6B): PMID 8812458
- C17orf78: PMID 14702039
- GGNBP2: PMID 11728448
- MYO19: PMID 17877792, 19932026
- GAS2L2: PMID 12584248
- LIG3: PMID 7760816
- ACACA: PMID 9530626
- Telethonin (TCAP): PMID 9350988
- TBC1D3C: PMID 12359748, 16863688
- [Gamma-glutamyl cycle for the biosynthesis and degradation of glutathione, including diseases]: PMID 238530
- HNF1B: PMID 10484768
- CACNB1: PMID 8381767, 8395940
- RFFL: PMID 15229288
- PIP4K2B: PMID 9367159, 9038203, 14691457
- Zinc finger HIT domain-containing protein 3 (ZNHIT3): PMID 11916906
- C-C motif chemokine 1 (CCL1): PMID 2809212
- MIEN1: PMID 12739007, 17121940, 17503775, 21628459
- Zinc finger protein 830 (ZNF830): PMID 14702039
- [Familial hyperlipidemia type 3]: PMID 31462513
- [Hepatitis B infection]: PMID 28042609
- Protein unc-45 homolog B (UNC45B): PMID 12356907
- Voltage-dependent L-type calcium channel subunit beta-1 (CACNB1): PMID 1385409
- [Peroxisomal lipid metabolism]: PMID 7649182
- Uncharacterized protein C17orf78: PMID 14702039
- Gametogenetin-binding protein 2 (GGNBP2): PMID 15145523
- [Host Interactions of HIV factors]: PMID 26046137
- NLE1: PMID 7700843
- [Prolactin receptor signaling]: PMID 16546209
- PIGW: PMID 14517336, 12714589
- Schlafen family member 11 (SLFN11): PMID 14702039
- CCL18: PMID 9233607, 10049593
- DDX52: PMID 11124703
- Polycomb group RING finger protein 2 (PCGF2): PMID 8325509
- Protein AF-17 (MLLT6): PMID 8058765
- DHRS11: PMID 12975309, 19027726
- C-C motif chemokine 13 (CCL13): PMID 8955214
- PGAP3: PMID 15010812, 17021251, 17314402
- IKZF3: PMID 9155026, 10552935
- MMP28: PMID 11121398, 11255011
- StAR-related lipid transfer protein 3 (STARD3): PMID 7490069
- LASP1: PMID 7490069, 25622104
- MRPL45: PMID 11551941, 12706105
- Transcriptional adapter 2-alpha (TADA2A): PMID 8552087
- C-C motif chemokine 3-like 1 (CCL3L3): PMID 1972563
- EPOP: PMID 24550272, 27863225, 27863226
- C-C motif chemokine 18 (CCL18): PMID 9233607
- Receptor tyrosine-protein kinase erbB-2 (ERBB2): PMID 3003577
- ARHGAP23: PMID 10819331, 15254754
- Ras-like protein family member 10B (RASL10B): PMID 14702039
- C-C motif chemokine 2 (CCL2): PMID 2923622
- [Class I peroxisomal membrane protein import]: PMID 12751901
- [RAF/MAP kinase cascade]: PMID 10205168
- Ribonuclease SLFN12: PMID 14702039
- C-C motif chemokine 16 (CCL16): PMID 9596672
- SLFN14: PMID 9846487, 29678925
- CISD3: PMID 17376863, 17584744
- [Ion channel transport]: PMID 7702581
- Protein HEATR9: PMID 14702039
- [NRF2 pathway]: PMID 21420387
- Notchless protein homolog 1 (NLE1): PMID 14702039
- [p53 transcriptional gene network]: PMID 29099489
- Protein phosphatase 1 regulatory subunit 1B (PPP1R1B): PMID 8120638
- SLFN12: PMID 30045019, 31026779
- MED1: PMID 9325263, 10485914
- 39S ribosomal protein L45, mitochondrial (MRPL45): PMID 11551941
- LIM/homeobox protein Lhx1: PMID 9212161
- UNC45B: PMID 24549050
- CCL11: PMID 9169149
- F-box/LRR- repeat protein 20 (FBXL20): PMID 14702039
- CCT6B: PMID 8812458, 9013858
- Acid-sensing ion channel 2 (ASIC2): PMID 8626462
- AP2B1: PMID 8262066
- DNA repair protein RAD51 homolog 4 (RAD51D): PMID 9512535
- RASL10B: PMID 17028781
- [Degradation of beta-catenin by the destruction complex]: PMID 12095675
- Zinc finger protein Aiolos (IKZF3): PMID 10552935
- CDK12: PMID 10048485, 11683387, 19884882
- PLXDC1: PMID 10947988, 11559528
- Schlafen family member 5 (SLFN5): PMID 15489334
- HEATR9: PMID 12477932
- TATA-binding protein-associated factor 2N (TAF15): PMID 8954779
- [Mitochondrial iron-sulfur cluster biogenesis]: PMID 21298097
- SRC kinase signaling inhibitor 1 (SRCIN1): PMID 14702039
- TBC1 domain family member 3 (TBC1D3C): PMID 11230166
- CCL7: PMID 8461011
- [Protein folding]: PMID 25675501
- TCAP: PMID 9350988, 9817758
- Unconventional myosin-XIX (MYO19): PMID 14702039
- [Interactome of polycomb repressive complex 2 (PRC2)]: PMID 18794151
- [Peroxisomal protein import]: PMID 26611709
- [Factors and pathways affecting insulin-like growth factor (IGF1)-Akt signaling]: PMID 21798082
- [rRNA modification in the mitochondrion]: PMID 15110318
- C-C motif chemokine 14 (CCL14): PMID 8551235
- NEUROD2: PMID 9119405
- 60S ribosomal protein L23 (RPL23): PMID 1861993
- Neurogenic differentiation factor 2 (NEUROD2): PMID 8816493
- CCL1: PMID 2212659
- RDM1: PMID 15611051
- AP-2 complex subunit beta (AP2B1): PMID 1969413
- Probable ATP-dependent RNA helicase DDX52: PMID 14702039
- PCGF2: PMID 8325509
- PNMT: PMID 3372503
- Synergin gamma (SYNRG): PMID 10477754
- Dehydrogenase/ reductase SDR family member 11 (DHRS11): PMID 12975309
- Phenylethanolamine N-methyltransferase (PNMT): PMID 3372503
- Cyclin-dependent kinase 12 (CDK12): PMID 11683387
- DNA ligase 3 (LIG3): PMID 7760816
- C-C motif chemokine 4 (CCL4L1): PMID 2462251
- DUSP14: PMID 11123293
- Phosphatidylinositol-glycan biosynthesis class W protein (PIGW): PMID 14517336
- [EGFR tyrosine kinase inhibitor resistance]: PMID 11397666
- [Mitochondrial protein import]: PMID 20100523
- TADA2A: PMID 8552087
- CCL16: PMID 8661057
- CCL3L1 (CCL3L3): PMID 1972563, 1296815
- LHX1: PMID 9212161
- TBC1D3B: PMID 12359748, 16863688
- [G-protein beta gamma signaling]: PMID 12507995
- FNDC8: PMID 12477932
- [Costimulation by the CD28 family]: PMID 2824653
- TBC1 domain family member 3G (TBC1D3G): PMID 14702039
- Dual specificity protein phosphatase 14 (DUSP14): PMID 11123293
- Protein AATF: PMID 11027528
- MRM1: PMID 24036117
- RPL23: PMID 1861993
- TMEM132E-DT: PMID 14702039
- CCL13: PMID 8661057
- FBXL20: PMID 25593308
- TBC1D3: PMID 12604796, 12359748, 16863688
- C-C motif chemokine 15 (CCL15): PMID 9548457
- SH3 and cysteine-rich domain-containing protein 2 (STAC2): PMID 14702039
- CCL15: PMID 8661057
- [Presynaptic depolarization and calcium channel opening]: PMID 8825650
- Suppressor of cytokine signaling 7 (SOCS7): PMID 9344857
- PPP1R1B: PMID 8120638
- C-C motif chemokine 3 (CCL3): PMID 3086300
- ZNF830: PMID 23066043
- GAS2-like protein 2 (GAS2L2): PMID 12584248
- LYZL6: PMID 10213461
- [DNA repair pathways]: PMID 23565119
- TBC1 domain family member 3B (TBC1D3B): PMID 14702039
- [Nuclear receptors]: PMID 16729019
- Schlafen family member 13 (SLFN13): PMID 14702039
- Matrix metalloproteinase-28 (MMP28): PMID 11255011
- [DNA replication]: PMID 11257218
- Post-GPI attachment to proteins factor 3 (PGAP3): PMID 12460457
- Protein SLFN14: PMID 16625196
- ASIC2: PMID 8921408
- AATF: PMID 10783144
- Fibronectin type III domain-containing protein 8 (FNDC8): PMID 14702039
- Tyrosine-protein kinase Tec: PMID 7934162
- SRCIN1: PMID 11214970
- MLLT6: PMID 8058765, 21546577
- C-C motif chemokine 4-like (CCL4L1): PMID 15843566
- rRNA methyltransferase 1, mitochondrial (MRM1): PMID 14702039
- Acetyl-CoA carboxylase 1 (ACACA): PMID 7732023
- SLFN5: PMID 9846487
- FBXO47: PMID 15723337
- CCL4L2: PMID 15028295
- Mediator of RNA polymerase II transcription subunit 1 (MED1): PMID 9444950
- SYNRG: PMID 10477754
- [G protein signaling pathways]: PMID 3103658
- C-C motif chemokine 5 (CCL5): PMID 2456327
- F-box only protein 47 (FBXO47): PMID 15723337
- SLFN13: PMID 9846487, 29563550
- TBC1D3G: PMID 16863688
- LIM and SH3 domain protein 1 (LASP1): PMID 7490069
- CCL14: PMID 8661057
- E3 ubiquitin-protein ligase rififylin (RFFL): PMID 14702039
- CWC25: PMID 19941820
- TMEM132E: PMID 29088312
- RAD51D: PMID 9570954
- [Familial hyperlipidemia type 1]: PMID 26247089
- RAD52 motif-containing protein 1 (RDM1): PMID 15611051
- Lysozyme-like protein 6 (LYZL6): PMID 10213461
- Phosphatidylinositol 5-phosphate 4-kinase type-2 beta (PIP4K2B): PMID 9038203
- [Chemokine signaling pathway]: PMID 12495636
- [E3 ubiquitin ligases ubiquitinate target proteins]: PMID 24662292
- [Familial Hyperlipidemia type 1]: PMID 26247089
- [Protein Folding]: PMID 25675501
References:
- S. Brené et al. (1994) Expression of mRNAs encoding ARPP-16/19, ARPP-21, and DARPP-32 in human brain tissue. . PMID 8120638
- S. Diriong et al. (1995) Chromosomal localization of the human genes for alpha 1A, alpha 1B, and alpha 1E voltage-dependent Ca2+ channel subunits WikiPathways. PMID 8825650